SEED subsystem: Experimental-yggC

Functional roles, each with the reactions it catalyses.

Fructose-1,6-bisphosphatase, GlpX type (EC 3.1.3.11)
  H2O + D-fructose-1,6-bisphosphate => Phosphate + D-fructose-6-phosphate (rxn00549)
L-sorbose 1-phosphate reductase (EC 1.1.1.-)
  NADPH + H+ + L-Sorbose 1P <=> NADP + D-glucitol 6-phosphate (rxn02313)
PTS system, mannitol-specific IIB component (EC 2.7.1.69)
  Phosphoenolpyruvate [inside] + D-Mannitol [outside] => Pyruvate [inside] + D-mannitol, 1-(dihydrogenphosphate) [inside] (rxn05617)

Class: Experimental Subsystems